Fnbp4 (MGI:MGI:1860513)
Organism: Mus musculus
Type: Gene Ontology causal activity model

Annotated activities:
- Fnbp4 has no recorded biological process [GO_REF:0000015]
- Fnbp4 has protein binding [PMID 8605874]